Dopamine D4-receptor antagonist
KEGG drug group DG01476

[Class]
* Neuropsychiatric agent
* DG01478  Dopamine antagonist

[Members]
* D00283  Clozapine (JAN/USP/INN)  <JP/US>
* D02656  Fananserin (USAN/INN)
* D05891  Sonepiprazole mesylate (USAN)
